A KEGG ortholog group

Name of this ortholog: tetratricopeptide repeat protein 23
KEGG ortholog K24934
Symbol: TTC23

## Genes in model organisms
- Homo sapiens (human): TTC23L, TTC23
- Rattus norvegicus (rat): Ttc23, Ttc23l
